# Proxymetacaine (INN)
KEGG drug D08448
Also called: Proparacaine

[Properties]
- Formula: C16H26N2O3
- Exact mass: 294.1943
- Mol weight: 294.39

[Efficacy]
- Anesthetic (local)

[Targets]
- SCN1A
- SCN2A
- SCN3A
- SCN4A
- SCN5A
- SCN8A
- SCN9A
- SCN10A
- SCN11A

[Class]
- Neuropsychiatric agent
- DG02030  Anesthetics
- DG01675  Local anesthetic

[Classification]
- Anatomical Therapeutic Chemical (ATC) classification > S SENSORY ORGANS > S01 OPHTHALMOLOGICALS > S01H LOCAL ANESTHETICS > S01HA Local anesthetics > S01HA04 Proxymetacaine
- Drug groups > Neuropsychiatric agent > DG02030  Anesthetics > DG01675  Local anesthetic > DG01145  Proxymetacaine
- Target-based classification of drugs > Ion channels > Voltage-gated ion channels > Sodium channels > SCN1A
- Target-based classification of drugs > Ion channels > Voltage-gated ion channels > Sodium channels > SCN2A
- Target-based classification of drugs > Ion channels > Voltage-gated ion channels > Sodium channels > SCN3A
- Target-based classification of drugs > Ion channels > Voltage-gated ion channels > Sodium channels > SCN4A
- Target-based classification of drugs > Ion channels > Voltage-gated ion channels > Sodium channels > SCN5A
- Target-based classification of drugs > Ion channels > Voltage-gated ion channels > Sodium channels > SCN8A
- Target-based classification of drugs > Ion channels > Voltage-gated ion channels > Sodium channels > SCN9A
- Target-based classification of drugs > Ion channels > Voltage-gated ion channels > Sodium channels > SCN10A
- Target-based classification of drugs > Ion channels > Voltage-gated ion channels > Sodium channels > SCN11A

[Comment]
- Same as: C07383
- ATC code: S01HA04
- Chemical structure group: DG01145
- Product (DG01145): D02098<US>

[Cross-references]
- CAS: 499-67-2
- PubChem: 96025134
- ChEBI: 8485
- LigandBox: D08448
- J-GLOBAL: J6.177H
